Phosphatidylethanolamine Biosynthesis PE(13M5/11D5) (SMP0030386, PW031268)

Organism: Homo sapiens
Category: Metabolite Pathway / Metabolic

Description:
Phosphatidylethanolamines (PE) are a class of phospholipids that incorporate a phosphoric acid headgroup into a diacylglycerol backbone. They are the second most abundant phospholipid in eukaryotic cell membranes, and contrary to phosphatidylcholine, it is concentrated with phosphatidylserine in the cell membrane's inner leaflet. In Homo sapiens, there exist two phosphatidylethanolamine biosynthesis pathways. In the visualization, all enzymes that are dark green in colour are membrane-localized. The first pathway synthesizes phosphatidylethanolamine from ethanolamine via the Kennedy pathway. First, the cytosol-localized enzyme choline/ethanolamine kinase catalyzes the conversion of choline into phosphocholine. Second, choline-phosphate cytidylyltransferase, localized to the endoplasmic reticulum membrane, catalyzes the conversion of phosphocholine to CDP-choline. Last, choline/ethanolaminephosphotransferase catalyzes phosphatidylcholine biosynthesis from CDP-choline. It requires either magnesium or manganese ions as cofactors. Phosphatidylethanolamine is also synthesized from phosphatidylserine at the mitochondrial inner membrane by phosphatidylserine decarboxylase. Phosphatidylserine, itself, is synthesized using a base-exchange reaction with phosphatidylcholine. This reaction is catalyzed by phosphatidylserine synthase which is located in the endoplasmic reticulum membrane.

Reactions and transport:
1. PC(13M5/11D5) + L-Serine => PS(13M5/11D5) + Choline; catalysed by Phosphatidylserine synthase 1 (PTDSS1); EC 2.7.8.-
2. PS(13M5/11D5) => Carbon dioxide + PE(13M5/11D5); catalysed by Phosphatidylserine decarboxylase proenzyme (PISD)
3. Ethanolamine + Adenosine triphosphate => Adenosine diphosphate + Hydrogen Ion + O-Phosphoethanolamine; catalysed by Choline kinase alpha (CHKA); EC 2.7.1.82
4. Cytidine triphosphate + O-Phosphoethanolamine => CDP-Ethanolamine + Pyrophosphate; catalysed by Ethanolamine-phosphate cytidylyltransferase (PCYT2); EC 2.7.7.14
5. CDP-Ethanolamine + DG(13M5/11D5/0:0) => Cytidine monophosphate + PE(13M5/11D5); catalysed by Choline/ethanolaminephosphotransferase 1 (CEPT1)

Linked pathways:
Phosphatidylcholine Biosynthesis via PC(13M5/11D5)

Proteins:
Phosphatidylserine synthase 1 (PTDSS1, P48651); Phosphatidylserine decarboxylase proenzyme (PISD, Q9UG56); Ethanolamine-phosphate cytidylyltransferase (PCYT2, Q99447); Choline/ethanolaminephosphotransferase 1 (CEPT1, Q9Y6K0); Choline kinase alpha (CHKA, P35790)

Metabolites:
Adenosine diphosphate; Adenosine triphosphate; CDP-Ethanolamine; Carbon dioxide; Choline; Cytidine monophosphate; Cytidine triphosphate; DG(13M5/11D5/0:0); Ethanolamine; Hydrogen Ion; L-Serine; O-Phosphoethanolamine; PC(13M5/11D5); PE(13M5/11D5); PS(13M5/11D5); Pyrophosphate

References:
PMID 22791820, PMID 10893425, PMID 19915674, PMID 1618328, PMID 16554811, PMID 15489334, PMID 9083101, PMID 14702039